Cutin, suberine and wax biosynthesis

ModelSEED model template for microbial. Each reaction is followed by the functional roles that bring it into a model.

NADPH + O2 + H+ + Palmitate => H2O + NADP + 16-Hydroxypalmitate (rxn16289; conditional)
Feruloyl-CoA + 16-Hydroxypalmitate => CoA + 16-Feruloyloxypalmitate (rxn15971; conditional)
NADPH + O2 + H+ + Oleate => H2O + NADP + 18-Hydroxyoleate (rxn16290; gapfilling)
18-Hydroxyoleate => 2 H+ + 18-Oxooleate (rxn16293; gapfilling)
18-Oxooleate => Octadec-9-ene-1,18-dioic-acid (rxn16296; conditional)
NADPH + O2 + H+ + Docosanoate => H2O + NADP + 22-Hydroxydocosanoate (rxn16292; gapfilling)
22-Hydroxydocosanoate => 2 H+ + 22-Oxo-docosanoate (rxn16294; gapfilling)
22-Oxo-docosanoate => Docosanedioate (rxn16297; conditional)
Oleate + Lipid hydroperoxide => Alcohol + cis-9,10-Epoxystearic acid (rxn16302; conditional)
  requires: plant seed peroxygenase (EC 1.11.2.3)
NADPH + O2 + H+ + cis-9,10-Epoxystearic acid => H2O + NADP + 9,10-Epoxy-18-hydroxystearate (rxn16291; conditional)
H2O + 9,10-Epoxy-18-hydroxystearate <=> 9,10,18-Trihydroxystearate (rxn16304; conditional)
Long-chain aldehyde <=> CO + RH (rxn16308; conditional)
  requires: octadecanal decarbonylase (EC 4.1.99.5)
RH <=> Secondary alcohol (rxn16309; gapfilling)
Secondary alcohol => 2 H+ + Ketone (rxn16310; gapfilling)
Ketone <=> Diketone (rxn16311; gapfilling)
2 NADPH + 2 H+ + Long-chain acyl-CoA <=> 2 NADP + CoA + 1-Alcohol (rxn16312; conditional)
Long-chain acyl-CoA <=> Wax ester (rxn16316; conditional)
16-Hydroxypalmitate => 2 H+ + 16-Oxo-palmitate (rxn16286; gapfilling)
16-Oxo-palmitate => Hexadecanedioate (rxn16295; conditional)
NADPH + O2 + H+ + 16-Hydroxypalmitate => H2O + NADP + 10,16-Dihydroxyhexadecanoic acid (rxn16298; conditional)
NADPH + O2 + H+ + 9,10-Dihydroxystearate => H2O + NADP + 9,10,18-Trihydroxystearate (rxn16299; gapfilling)
NADPH + O2 + H+ + 9,10-Dihydroxystearic acid => H2O + NADP + 9,10,18-Trihydroxystearate (rxn16300; conditional)
NADPH + O2 + H+ + (9S,10S)-9,10-Dihydroxyoctadecanoate => H2O + NADP + 9,10,18-Trihydroxystearate (rxn16301; gapfilling)
Lipid hydroperoxide + 18-Hydroxyoleate => Alcohol + 9,10-Epoxy-18-hydroxystearate (rxn16303; conditional)
  requires: plant seed peroxygenase (EC 1.11.2.3)
H2O + cis-9,10-Epoxystearic acid <=> 9,10-Dihydroxystearate (rxn16305; conditional)
H2O + cis-9,10-Epoxystearic acid <=> 9,10-Dihydroxystearic acid (rxn16306; conditional)
H2O + cis-9,10-Epoxystearic acid <=> (9S,10S)-9,10-Dihydroxyoctadecanoate (rxn16307; gapfilling)